Pathway: protein lipoylation via endogenous pathway
Organism: Shewanella frigidimarina (strain NCIMB 400)

Class: Protein modification

Sub-pathway: protein N(6)-(lipoyl)lysine from octanoyl-[acyl-carrier-protein]
Step 1 of 2: Octanoyltransferase, gene lipB (Sfri_0693), UniProt Q087L4, EC 2.3.1.181
  octanoyl-[ACP] + L-lysyl-[protein] = N(6)-octanoyl-L-lysyl-[protein] + holo-[ACP] + H(+) [RHEA:17665]
  Location: Cytoplasm
  Function: Catalyzes the transfer of endogenously produced octanoic acid from octanoyl-acyl-carrier-protein onto the lipoyl domains of lipoate-dependent enzymes. Lipoyl-ACP can also act as a substrate although octanoyl-ACP is likely to be the physiological substrate.
  Evidence for the pathway: by sequence model
Step 2 of 2: Lipoyl synthase, gene lipA (Sfri_0692), UniProt Q087L5, EC 2.8.1.8
  [[Fe-S] cluster scaffold protein carrying a second [4Fe-4S](2+) cluster] + N(6)-octanoyl-L-lysyl-[protein] + 2 oxidized [2Fe-2S]-[ferredoxin] + 2 S-adenosyl-L-methionine + 4 H(+) = [[Fe-S] cluster scaffold protein] + N(6)-[(R)-dihydrolipoyl]-L-lysyl-[protein] + 4 Fe(3+) + 2 hydrogen sulfide + 2 5'-deoxyadenosine + 2 L-methionine + 2 reduced [2Fe-2S]-[ferredoxin] [RHEA:16585]
  Cofactors: [4Fe-4S] cluster
  Location: Cytoplasm
  Evidence for the pathway: by sequence model
